Candidate Homo sapiens genes, from OCR of the figure and alias matching: TRPV4, HSPG2, PLCE1, PLCZ1, PLCB1, PLCB2, PLCB3, PLCB4, PLCD1, PLCD3, PLCD4, PLCG1, PLCG2, PLA2G1B, PLA2G2A, PLA2G6, PLA2G3, PLA2G5, PLA2G7, PLA2G10, PLA2G12A, PLA2G12B, PLA2G2C, PLA2G2D, PLA2G2E, PLA2G2F, PLA2G4A, PLA2G4C, PLA2G4D, NOS3, ENO4, GC, PRKG1, COX8A, CPOX, COX5A, COX5B, COX6C, COX7C, COX4I1, COX4I2, COX6A1, COX6A2, COX6B1, COX6B2, COX7A1, COX7A2, COX7B, COX7B2, COX8C, ITPR1, ITPR3

Caption: Schematic illustration of the TRPV4-mediated endothelial-dependent vasodilation pathway.: Activation of TRPV4 channels induces Ca2+ influx, which stimulates eNOS-derived NO production and subsequent vasodilation via the cGMP–PKG pathway. Concurrently, TRPV4-mediated Ca2+ signaling activates PLA2 and PLC–IP3 pathways, generating EDHF and prostanoids that further enhance vascular relaxation. Together, these Ca2+-dependent mechanisms maintain endothelial function and vascular homeostasis
Paper: The role of TRPV4 in ischemic stroke. Juan Guo, et al. Mol Brain. 2026;19(NA). PMC12924308, F3
Pathway figure: The TRPV4-mediated endothelial-dependent vasodilation pathway
